Pathway figure: Renal cell cancer pathway
Paper: Disease pathways at the Rat Genome Database Pathway Portal: genes in context—a network approach to understanding the molecular mechanisms of disease. Victoria Petri, et al. Hum Genomics. 2014;8(1):17-17. PMC4191248, F6
Text mining of the figure suggests these Homo sapiens genes: FH, ACD, SDHD

Caption: Renal cell cancer pathway. The interactive pathway diagram page for the ‘renal cell cancer pathway’ with the associated altered pathways and culprit genes. The icons for the miRNAs with potential implications, other candidate genes, and drug pathways, link to pages with related information and links within.
